Regulated entity: IL22RA2
Type: protein
Organism: Homo sapiens
Identifier: Q969J5
Protein name: Interleukin-22 receptor subunit alpha-2

Curated causal relations that act on it:
IL22 (Interleukin-22) down-regulates IL22RA2 by binding.
  Evidence (PMID 11390453; Homo sapiens, lung, breast): We identified a gene encoding a protein of 231 aa, showing 33 and 34% amino acid identity with the extracellular domains of the il-22 receptor and of the il-20r/cytokine receptor family 2-8,the recombinant protein was found to bind il-10-related t cell-derived inducible factor/il-22, and to inhibit the activity of this cytokine on hepatocytes and intestinal epithelial cells. We propose to name this natural cytokine antagonist il-22bp for il-22 binding protein. respectively, but lacking the transmembrane and cytoplasmic domains